Of Fatty Acid Amide Hydrolase (FAAH), Monoacylglycerol Lipase (MAGL), and Diacylglycerol Lipase (DAGL) Enzymes as Targets for Obesity Treatment: A Narrative Review
Potential of Fatty Acid Amide Hydrolase (FAAH), Monoacylglycerol Lipase (MAGL), and Diacylglycerol Lipase (DAGL) Enzymes as Targets for Obesity Treatment: A Narrative Review. Justin Matheson, et al. Pharmaceuticals (Basel). 2021 Dec;14(12):1316. PMC8703892, F1

Synaptic localization of endocannabinoid synthesis and degradation. 2-AG is synthesized on-demand in the postsynaptic neuron by DAGL. Following synthesis, 2-AG diffuses into the synaptic cleft and activates CB1 receptors at GABA and glutamate terminals. 2-AG signaling can be terminated by MAGL degradation in the presynaptic terminal. AEA can be synthesized through multiple pathways (e.g., through a pathway involving NAPE-PLD), then diffuses into the synapse to activate CB1 receptors. Extracellular AEA undergoes reuptake into the postsynaptic cell and is hydrolyzed by FAAH.
